Causal activity model. Organism: Mus musculus.

1. activity of Abcg2 [direct assay: PMID 15722455]
   occurs in: liver [PMID 15722455]

2. activity of Abcg2 [direct assay: PMID 15722455]
   occurs in: plasma [PMID 15722455]

3. activity of Abcg2 [mutant phenotype: PMID 15722455]
   is causally upstream of or within step 4 (response to xenobiotic stimulus) [mutant phenotype: PMID 15722455]

4. response to xenobiotic stimulus
   occurs in: liver [PMID 15722455]

5. activity of Abcg2 [mutant phenotype: PMID 15722455]
   is causally upstream of or within step 6 (response to xenobiotic stimulus) [mutant phenotype: PMID 15722455]

6. response to xenobiotic stimulus
   occurs in: bile [PMID 15722455]

7. activity of Abcg2 [mutant phenotype: PMID 15722455]
   is causally upstream of or within step 8 (xenobiotic transport) [mutant phenotype: PMID 15722455]

8. xenobiotic transport
   occurs in: liver [PMID 15722455]

9. activity of Abcg2 [mutant phenotype: PMID 15722455]
   is causally upstream of or within step 10 (xenobiotic transport) [mutant phenotype: PMID 15722455]

10. xenobiotic transport
   occurs in: bile [PMID 15722455]

Gene products: Abcg2

Model: Abcg2 mouse PMID:15722455